25-hydroxyvitamin D
Homo sapiens, Comparative Toxicogenomics Database, MeSH C104450

25-hydroxyvitamin D results in decreased expression of protein:
- IFNG (PMID 20211254)

25-hydroxyvitamin D results in increased expression of protein:
- IL4 (PMID 20211254)

25-hydroxyvitamin D results in increased expression of mRNA:
- TRPV6 (PMID 16362534)

Interactions in context:
- CYP27B1 gene SNP affects the abundance of 25-hydroxyvitamin D (PMID 20363324)
- CYP27B1 protein promotes the reaction [25-hydroxyvitamin D results in increased expression of TRPV6 mRNA] (PMID 16362534)
- CYP2R1 gene SNP affects the abundance of 25-hydroxyvitamin D (PMID 24587115)
- GC gene SNP affects the abundance of 25-hydroxyvitamin D (PMID 20363324, 24587115)
- VDR gene SNP affects the abundance of 25-hydroxyvitamin D (PMID 20363324)

Effects on cell and tissue processes:
- 25-hydroxyvitamin D deficiency affects adult locomotory behavior (PMID 27975302)
- 25-hydroxyvitamin D deficiency results in decreased cognition (PMID 27975302)
- [Vitamin D deficiency results in decreased abundance of 25-hydroxyvitamin D] which results in decreased cognition, in Brain (PMID 24612563)
- 25-hydroxyvitamin D results in increased negative regulation of T-helper 1 type immune response, in CD4-Positive T-Lymphocytes (PMID 20211254)
- 25-hydroxyvitamin D results in increased positive regulation of type 2 immune response, in CD4-Positive T-Lymphocytes (PMID 20211254)
- 25-hydroxyvitamin D affects regulation of glomerular filtration, in Kidney (PMID 26695721)
- [Vitamin D deficiency results in decreased abundance of 25-hydroxyvitamin D] which results in decreased sleep, in Wrist (PMID 25581929)
- 25-hydroxyvitamin D results in increased social behavior (PMID 25430875)
- [Cholecalciferol results in increased vitamin D3 metabolic process] which results in increased abundance of 25-hydroxyvitamin D, in Serum (PMID 21179201, 21525520)
